# methylamine:oxygen oxidoreductase (deaminating) (copper-containing)
KEGG reaction R06154

Equation
Methylamine + Oxygen + H2O <=> Formaldehyde + Ammonia + Hydrogen peroxide

Compounds
* H2O (C00001, H2O)
* Oxygen (C00007, O2)
* Ammonia (C00014, NH3)
* Hydrogen peroxide (C00027, H2O2)
* Formaldehyde (C00067, CH2O)
* Methylamine (C00218, CH5N)

Substrate-product pairs
* Formaldehyde / Methylamine (RC00189)
* Oxygen / Hydrogen peroxide (RC02755)

Enzymes
* primary-amine oxidase (EC 1.4.3.21)

Orthologs
* primary-amine oxidase (AOC3, AOC2, K00276): human AOC2, AOC3; Arabidopsis AT1G31670, AT1G31690, AT1G31710, CuAO1, AT2G42490, AT3G43670, AT4G12290, AO1; E. coli tynA

Cross-references
* RHEA: 59423
